# Pggt1b-Fnta complex

Organism: Rattus norvegicus
Source: CORUM
Purification: x-ray crystallography
Reference: PMID 15451670

Subunits (2):
- Fnta (farnesyltransferase, CAAX box, subunit alpha): Protein farnesyltransferase/geranylgeranyltransferase type-1 subunit alpha
- Pggt1b (protein geranylgeranyltransferase type I subunit beta): Geranylgeranyl transferase type-1 subunit beta

Functions: regulation of dendrite morphogenesis
